A human disease entry

## Genes
  TGFBI (transforming growth factor beta induced)

The disease described above: Thiel-Behnke dystrophies
KEGG disease H00952
Also called: Corneal dystrophy of Bowman layer type II; Honeycomb corneal dystrophy; Anterior limiting membrane dystrophy type II; Curly fibers corneal dystrophy; Waardenburg-Jonker corneal dystrophy
Category: Nervous system disease

Thiel-Behnke dystrophy (TBCD) is an autosomal dominant dystrophy with recurrent corneal erosions developing in the first and second decade of life. TBCD shares many similarities with Reis-Bucklers corneal dystrophy (RBCD), but decreasing visual acuity is seen later than with RBCD. Electron microscopy reveals curly fibers deposited in Bowman's layer and this finding differentiates it from RBCD. Both TBCD and RBCD are linked to mutations in the TGFBI gene. TBCD is also linked to a mutation on chromosome 10q23-24, the gene product is currently unknown.

## Classification
  Human diseases in ICD-11 classification > 09 Diseases of the visual system > Disorders of the eyeball anterior segment > Disorders of the cornea > 9A70  Hereditary corneal dystrophies

## Comment
  Reis-Bucklers corneal dystrophy (RBCD) is described in [DS:H00951]

## Cross-references
  ICD-11: 9A70.Y
  MeSH: C535942
  OMIM: 602082

## References
  Klintworth GK. Corneal dystrophies. Orphanet J Rare Dis 4:7 (2009) doi:10.1186/1750-1172-4-7
  Poulaki V and Colby K. Genetics of anterior and stromal corneal dystrophies. Semin Ophthalmol 23:9-17 (2008) doi:10.1080/08820530701745173
  Pieramici SF and Afshari NA. Genetics of corneal dystrophies: the evolving landscape. Curr Opin Ophthalmol 17:361-6 (2006) doi:10.1097/01.icu.0000233955.94347.84
